Possible Homo sapiens genes, matched automatically to the figure's text: FRS2, MAP4K4, SMAD3, TGFBR2, TGFBR1, FGFR1

Caption: Schematic of the AcSDKP/FGFR1/MAP4K4 pathway suppression of TGFβ/smad signaling and EndMT. In endothelial cells, the close proximity between AcSDKP and FGFR1 increased FGFR1 and induced its phosphorylation levels. Interacting with co-factor FRS2, FGFR1 recruited MAP4K4 and induced its phosphorylation. Subsequently, p-MAP4K4 suppressed integrinβ1 (integrinβ1 should be localized on the cell surface interacted with some of α integrins). Integrinβ1 was a potent activator of TGF-β signaling and also EndMT. Therefore, AcSDKP could inhibit EndMT through FGFR1-MAP4K4-dependent manner
Paper: FGFR1 is critical for the anti-endothelial mesenchymal transition effect of N-acetyl-seryl-aspartyl-lysyl-proline via induction of the MAP4K4 pathway. Jinpeng Li, et al. Cell Death Dis. 2017 Aug;8(8):e2965. PMC5596544, F8
Pathway figure: Schematic of the AcSDKP/FGFR1/MAP4K4 pathway suppression of TGFB/smad signaling and EndMT
